Relations of Homo sapiens MIR103B2 in Comparative Toxicogenomics Database, through Pathway Commons

MIR103B2 is affected by Lactic Acid [PMID 30851411].